DTTP biosynthesis in Brucella anthropi (strain ATCC 49188 / DSM 6882 / CCUG 24695 / JCM 21032 / LMG 3331 / NBRC 15819 / NCTC 12168 / Alc 37) (Ochrobactrum anthropi)

Class: Pyrimidine metabolism

Member: Thymidylate synthase, gene thyA (Oant_1792), UniProt A6WZV4, EC 2.1.1.45
  dUMP + (6R)-5,10-methylene-5,6,7,8-tetrahydrofolate = 7,8-dihydrofolate + dTMP [RHEA:12104]
  Location: Cytoplasm
  Evidence for the pathway: by sequence model
